MNXR170280: anthocyanidin synthase

Reaction: 2-oxoglutarate (MNXM1368744) + O2 (MNXM735438) + a (2R,3S,4S)-leucoanthocyanidin (MNXM738690) = CO2 (MNXM13) + succinate (MNXM25) + a 4-H-anthocyanidin with a 3-hydroxy group (MNXM742166) + 2 H2O (WATER)
Mass and charge balanced.
EC numbers: 1.14.20.4 (anthocyanidin synthase)

The same reaction in each source database:
- Rhea 54432: a (2R,3S,4S)-leucoanthocyanidin + 2-oxoglutarate + O2 = a 4-H-anthocyanidin with a 3-hydroxy group + succinate + CO2 + 2 H2O
- ModelSEED rxn41925: O2 + 2-Oxoglutarate + CPD-11512 = 2 H2O + CO2 + Succinate + 3-OH-Anthocyanidins
